Organism: Sulfurisphaera tokodaii (strain DSM 16993 / JCM 10545 / NBRC 100140 / 7) (Sulfolobus tokodaii)

Sub-pathway: spermidine from putrescine
Step 1 of 1: Polyamine aminopropyltransferase, gene speE (STK_03460), UniProt Q975S5, EC 2.5.1.16
  S-adenosyl 3-(methylsulfanyl)propylamine + putrescine = S-methyl-5'-thioadenosine + spermidine + H(+) [RHEA:12721]
  Location: Cytoplasm
  Evidence for the pathway: by sequence model

Pathway: spermidine biosynthesis (amine and polyamine biosynthesis) in Sulfurisphaera tokodaii (strain DSM 16993 / JCM 10545 / NBRC 100140 / 7) (Sulfolobus tokodaii).
